L-methionine biosynthesis via de novo pathway in Schizosaccharomyces pombe (strain 972 / ATCC 24843) (Fission yeast)

Class: Amino-acid biosynthesis

Sub-pathway: L-cystathionine from O-succinyl-L-homoserine
Step 1 of 1: Probable cystathionine gamma-synthase, gene SPBC15D4.09c, UniProt O74314, EC 2.5.1.48
  O-succinyl-L-homoserine + L-cysteine = L,L-cystathionine + succinate + H(+) [RHEA:20397]
  Cofactors: pyridoxal 5'-phosphate
  Location: Cytoplasm. Nucleus
  Function: Catalyzes the formation of L-cystathionine from O-succinyl-L-homoserine (OSHS) and L-cysteine, via a gamma-replacement reaction. In the absence of thiol, catalyzes gamma-elimination to form 2-oxobutanoate, succinate and ammonia (By similarity).

Sub-pathway: L-homocysteine from L-cystathionine
Step 1 of 1: Cystathionine beta-lyase, gene cbl1, UniProt O94350, EC 4.4.1.13
  L,L-cystathionine + H2O = L-homocysteine + pyruvate + NH4(+) [RHEA:13965]
  an S-substituted L-cysteine + H2O = a thiol + pyruvate + NH4(+) [RHEA:18121]
  Cofactors: pyridoxal 5'-phosphate
  Location: Cytoplasm
  Function: Involved in de novo synthesis of methionine.

Sub-pathway: L-homoserine from L-aspartate
Step 1 of 3: Aspartokinase, gene hom3, UniProt O60163, EC 2.7.2.4
  L-aspartate + ATP => 4-phospho-L-aspartate + ADP [RHEA:23776]
  Evidence for the pathway: by similarity
Step 2 of 3: Aspartate-semialdehyde dehydrogenase, gene hom2, UniProt P78780, EC 1.2.1.11
  4-phospho-L-aspartate + NADPH + H(+) => L-aspartate 4-semialdehyde + phosphate + NADP(+) [RHEA:24284]
  Location: Cytoplasm, cytosol. Nucleus
  Function: Catalyzes the NADPH-dependent formation of L-aspartate 4-semialdehyde (L-ASA) by the reductive dephosphorylation of 4-phospho-L-aspartate (By similarity). Mediates the second step in the biosynthesis of amino acids that derive from aspartate (the aspartate family of amino acids), including methionine and threonine, the latter of which is a precursor to isoleucine (By similarity).
  Evidence for the pathway: by similarity
Step 3 of 3: Homoserine dehydrogenase, gene hom6, UniProt O94671, EC 1.1.1.3
  L-aspartate 4-semialdehyde + NADPH + H(+) => L-homoserine + NADP(+) [RHEA:15761]
  L-aspartate 4-semialdehyde + NADH + H(+) => L-homoserine + NAD(+) [RHEA:15757]
  Cofactors: a metal cation
  Function: Catalyzes the conversion of L-aspartate-beta-semialdehyde (L-Asa) to L-homoserine (L-Hse), the third step in the biosynthesis of amino acids that derive from aspartate (the aspartate family of amino acids), including methionine and threonine, the latter of which is a precursor to isoleucine; production of homoserine leads to a branch-point in the pathway as it can either be O-phosphorylated for processing to threonine, or O-acylated for processing to methionine.
  Evidence for the pathway: by similarity

Sub-pathway: O-acetyl-L-homoserine from L-homoserine
Step 1 of 1: Homoserine O-acetyltransferase, gene met6, UniProt O60062, EC 2.3.1.31
  L-homoserine + acetyl-CoA => O-acetyl-L-homoserine + CoA [RHEA:13701] PMID:16216079
  Location: Cytoplasm
  Function: Commits homoserine to the methionine biosynthesis pathway by catalyzing its O-acetylation.
  Evidence for the pathway: experimental (PMID:16216079)

Sub-pathway: L-homocysteine from O-acetyl-L-homoserine
Member: Homocysteine synthase, gene met17, UniProt O13326, EC 2.5.1.49
  O-acetyl-L-homoserine + methanethiol = L-methionine + acetate + H(+) [RHEA:10048] PMID:11754480, PMID:6526818
  O-acetyl-L-homoserine + hydrogen sulfide = L-homocysteine + acetate [RHEA:27822]
  Cofactors: pyridoxal 5'-phosphate
  Location: Cytoplasm. Nucleus
  Evidence for the pathway: curator inference (PMID:11754480)

Sub-pathway: L-methionine from L-homocysteine (MetE route)
Step 1 of 1: Probable 5-methyltetrahydropteroyltriglutamate--homocysteine methyltransferase, gene met26, UniProt Q9UT19, EC 2.1.1.14
  5-methyltetrahydropteroyltri-L-glutamate + L-homocysteine => tetrahydropteroyltri-L-glutamate + L-methionine [RHEA:21196] PMID:16436428
  Cofactors: Zn(2+)
  Location: Nucleus. Cytoplasm
  Evidence for the pathway: curator inference (PMID:16436428)
